Caption: AdoMetDC, S-adenosylmethionine decarboxylase; ODC, ornithine decarboxylase; SpdSyn, spermidine synthase; γGCS, γ-glutamylcysteine synthetase; TrypSyn, trypanothione synthetase; TrypRed, trypanothione reductase; Spd, spermidine; Put, putrescine; AdoMet, S-adenosylmethionine; γGC, γ-glutamylcysteine; GSH, glutathione; GSH-Spd, glutathionyl spermidine; TS2, oxidized trypanothione; T(SH)2, reduced trypanothione.
Paper: Regulated Expression of an Essential Allosteric Activator of Polyamine Biosynthesis in African Trypanosomes. Erin K. Willert, et al. PLoS Pathog. 2008 Oct;4(10):e1000183. PMC2562514, F1
Pathway figure: Regulated Expression of an Essential Allosteric Activator of Polyamine Biosynthesis in African Trypanosomes
